IL6ST
Organism: Homo sapiens
Protein name: Interleukin-6 receptor subunit beta

Ligands in cell-cell communication lists:
1. CNTF (Ciliary neurotrophic factor): listed by Baccin 2019 (via LIANA), CellCall (via LIANA), CellTalkDB, Cellinker (via LIANA), ConnectomeDB2025, EMBRACE (via LIANA), Guide to Pharmacology (via LIANA), HPMR (via LIANA), LRdb, NicheNet v1, NicheNet v2, OmniPath ligrecextra, Pavlicev 2017, Qiao 2014, Ramilowski 2015, connectomeDB2020, iTALK; secreted ligand; literature supported; stimulation; PMID 26198319, 32196115, 12643274, 16051226, 10966616, 18775332, 9143707, 36930708
2. IL6 (Interleukin-6): listed by Baccin 2019 (via LIANA), CellCall (via LIANA), CellTalkDB, ConnectomeDB2025, EMBRACE (via LIANA), Guide to Pharmacology (via LIANA), HPMR (via LIANA), LRdb, NicheNet v1, NicheNet v2, OmniPath ligrecextra, Pavlicev 2017, Qiao 2014, Ramilowski 2015, Raredon 2019, connectomeDB2020, iTALK; secreted ligand; literature supported; stimulation; cytokine; Interleukins; PMID 14557255, 8293462, 3136546, 9694899, 7744001, 1995637, 15895091, 11251120, 2788034, 18775332, 19715447, 8702737, 12829785, 17145710, 36930708
3. OSM (Oncostatin-M): listed by Baccin 2019 (via LIANA), CellCall (via LIANA), CellTalkDB, ConnectomeDB2025, EMBRACE (via LIANA), Guide to Pharmacology (via LIANA), HPMR (via LIANA), LRdb, NicheNet v1, NicheNet v2, OmniPath ligrecextra, Pavlicev 2017, Qiao 2014, Ramilowski 2015, Raredon 2019, connectomeDB2020, iTALK; secreted ligand; literature supported; stimulation; Interleukins; PMID 16051226, 10854424, 8999038, 10997905, 33961781, 9143707
4. IL11 (Interleukin-11): listed by Baccin 2019 (via LIANA), CellCall (via LIANA), CellTalkDB, ConnectomeDB2025, EMBRACE (via LIANA), Guide to Pharmacology (via LIANA), HPMR (via LIANA), LRdb, NicheNet v1, NicheNet v2, OmniPath ligrecextra, Pavlicev 2017, Qiao 2014, Ramilowski 2015, connectomeDB2020, iTALK; secreted ligand; inferred from the human pair; literature supported; stimulation; cytokine; PMID 10948192, 7957045, 9560294, 8360477, 37985757, 28232471, 9143707
5. LIF (Leukemia inhibitory factor): listed by Baccin 2019 (via LIANA), CellCall (via LIANA), CellTalkDB, ConnectomeDB2025, EMBRACE (via LIANA), Guide to Pharmacology (via LIANA), HPMR (via LIANA), LRdb, NicheNet v1, NicheNet v2, OmniPath ligrecextra, Pavlicev 2017, Qiao 2014, Ramilowski 2015, connectomeDB2020, iTALK; secreted ligand; literature supported; stimulation; PMID 9716487, 12707269, 16051226, 9568895, 10811661, 14527405, 16036214, 9143707, 17145710, 36930708
6. CTF1 (Cardiotrophin-1): listed by Baccin 2019 (via LIANA), CellCall (via LIANA), CellTalkDB, ConnectomeDB2025, EMBRACE (via LIANA), Guide to Pharmacology (via LIANA), LRdb, NicheNet v1, NicheNet v2, OmniPath ligrecextra, Pavlicev 2017, Qiao 2014, Ramilowski 2015, connectomeDB2020, iTALK; secreted ligand; inferred from the human pair; literature supported; stimulation; PMID 11834704, 9030543, 23331499
7. CLCF1 (Cardiotrophin-like cytokine factor 1): listed by Baccin 2019 (via LIANA), CellTalkDB, ConnectomeDB2025, EMBRACE (via LIANA), Guide to Pharmacology (via LIANA), HPMR (via LIANA), LRdb, NicheNet v1, NicheNet v2, OmniPath ligrecextra, Ramilowski 2015, connectomeDB2020, iTALK; secreted ligand; literature supported; stimulation; PMID 10966616, 11285233, 9143707, 36930708
8. EBI3 (Interleukin-27 subunit beta): listed by Baccin 2019 (via LIANA), CellTalkDB, ConnectomeDB2025, EMBRACE (via LIANA), Guide to Pharmacology (via LIANA), LRdb, NicheNet v1, NicheNet v2, OmniPath ligrecextra, Ramilowski 2015, connectomeDB2020, iTALK; secreted ligand; putative; predicted; stimulation; PMID 22306691, 28280243, 36930708, 35579417
9. CRLF1 (Cytokine receptor-like factor 1): listed by ConnectomeDB2025, Guide to Pharmacology (via LIANA), NicheNet v1, NicheNet v2, OmniPath ligrecextra; predicted; stimulation; PMID 10966616, 11285233, 11294841
10. IL27 (Interleukin-27 subunit alpha): listed by ConnectomeDB2025, Guide to Pharmacology (via LIANA), NicheNet v1, OmniPath ligrecextra; inferred from the human pair; predicted; stimulation; PMID 21057510, 36930708, 35579417
11. CD1B (T-cell surface glycoprotein CD1b): listed by Cellinker (via LIANA), ICELLNET v2, NicheNet v2; Cytokine; PMID 35922511
12. IL12A (Interleukin-12 subunit alpha): listed by ConnectomeDB2025, NicheNet v1; inferred from the human pair; predicted; PMID 22306691
13. B2M+CD1B: listed by CellPhoneDB v5; ligand-receptor
14. VSIG10 (V-set and immunoglobulin domain-containing protein 10): listed by NicheNet v2